Pathway: 7-cyano-7-deazaguanine biosynthesis
Organism: Helicobacter pylori (strain P12)

Class: Purine metabolism

Member: 7-cyano-7-deazaguanine synthase, gene queC (HPP12_0651), UniProt B6JLM6, EC 6.3.4.20
  7-carboxy-7-carbaguanine + NH4(+) + 2 ATP => 7-cyano-7-carbaguanine + 2 AMP + 2 diphosphate + 2 H(+) [RHEA:27982]
  7-carboxy-7-carbaguanine + ATP + H(+) => 7-carboxyadenylyl-7-carbaguanine + diphosphate [RHEA:85175]
  7-carboxyadenylyl-7-carbaguanine + NH4(+) => 7-amido-7-carbaguanine + AMP + 2 H(+) [RHEA:85179]
  7-amido-7-carbaguanine + ATP => 7-iminomethyladenylyl-7-carbaguanine + diphosphate [RHEA:85183]
  7-iminomethyladenylyl-7-carbaguanine => 7-cyano-7-carbaguanine + AMP + H(+) [RHEA:85187]
  Cofactors: Zn(2+)
  Function: Catalyzes the ATP-dependent conversion of 7-carboxy-7-deazaguanine (CDG) to 7-cyano-7-deazaguanine (preQ(0)).
  Evidence for the pathway: by sequence model
